An enzyme

Reaction
- L-cysteine + 2-oxoglutarate = 2-oxo-3-sulfanylpropanoate + L-glutamate

Reactions in KEGG
- L-Cysteine + 2-Oxoglutarate <=> Mercaptopyruvate + L-Glutamate (R00895)

Substrates
- L-cysteine; 2-oxoglutarate

Products
- 2-oxo-3-sulfanylpropanoate; L-glutamate

Pathways
- Cysteine and methionine metabolism (map00270)
- Metabolic pathways (map01100)

The enzyme described above: cysteine transaminase
EC 2.6.1.3
Class: Transferases > Transferring nitrogenous groups > Transaminases
Systematic name: L-cysteine:2-oxoglutarate aminotransferase
Also called: cysteine aminotransferase; L-cysteine aminotransferase; CGT

Comment
- A pyridoxal-phosphate protein.

Orthologs
- cysteine transaminase (CISD1, K23885): human CISD1

History
- EC 2.6.1.3 created 1961

References
- CHATAGNER F and SAURET-IGNAZI G. [Role of transamination and pyridoxal phosphate in the enzymatic formation of hydrogen sulfide from cysteine by the rat liver under anaerobiosis.] Bull Soc Chim Biol (Paris) 38:415-28 (1956) PMID:13342749
